Reflex, Corneal, Decreased
Organism: Homo sapiens
Source: DisGeNet, disease

Members (5):
- ABAT, ATXN7, CHRNB2, PMP22, TTPA